A drug

## Properties
- Formula: C8H12N5O4P
- Exact mass: 273.0627
- Mol weight: 273.19

## Efficacy
- Antiviral, Reverse transcriptase inhibitor

## Targets
- HBV reverse transcriptase

## Pathways of the targets
- Viral genome structure (ko03230)
- Viral replication (ko03240)
- Hepatitis B (ko05161)

## Class
- Antiviral
- DG01890  Nucleoside reverse transcriptase inhibitor (NRTI)

Name of this drug: Adefovir (USAN/INN)
KEGG drug D02768

## Classification
- Drug groups > Antiviral > DG01890  Nucleoside reverse transcriptase inhibitor (NRTI) > DG01224  Adefovir
- Antimicrobials > Antivirals > Genome replication inhibitor > HBV reverse transcriptase inhibitor
- Prodrugs [br08324.html]

## Comment
- Same as: C11277
- Chemical structure group: DG01224
- Product (DG01224): D01655<US>

## Cross-references
- CAS: 106941-25-7
- PubChem: 17396926
- ChEBI: 2469
- PDB-CCD: 5HG[PDBj]
- LigandBox: D02768
- J-GLOBAL: J291.907I
